Regulation of oligodendrocyte apoptotic process enabled by lsm7 Drer
GO-CAM causal activity model. Organism: Danio rerio.

Activities:
1. activity of lsm7 [mutant phenotype: PMID 35047835]
   is causally upstream of or within regulation of oligodendrocyte apoptotic process [mutant phenotype: PMID 35047835]
2. activity of lsm7 [mutant phenotype: PMID 35047835]
   is causally upstream of or within swimming behavior [mutant phenotype: PMID 35047835]
3. activity of lsm7 [mutant phenotype: PMID 35047835]
   is causally upstream of or within response to light stimulus [mutant phenotype: PMID 35047835]

Gene products: lsm7